Organism: Pediococcus pentosaceus (strain ATCC 25745 / CCUG 21536 / LMG 10740 / 183-1w)

Member: Formate--tetrahydrofolate ligase, gene fhs (PEPE_0939), UniProt Q03FM6, EC 6.3.4.3
  (6S)-5,6,7,8-tetrahydrofolate + formate + ATP = (6R)-10-formyltetrahydrofolate + ADP + phosphate [RHEA:20221]
  Evidence for the pathway: by sequence model
Member: Bifunctional protein FolD, gene folD (PEPE_0817), UniProt Q03FZ5, EC 1.5.1.5, 3.5.4.9
  (6R)-5,10-methylene-5,6,7,8-tetrahydrofolate + NADP(+) = (6R)-5,10-methenyltetrahydrofolate + NADPH [RHEA:22812]
  (6R)-5,10-methenyltetrahydrofolate + H2O = (6R)-10-formyltetrahydrofolate + H(+) [RHEA:23700]
  Evidence for the pathway: by sequence model
Member: Serine hydroxymethyltransferase, gene glyA (PEPE_1327), UniProt Q03EK4, EC 2.1.2.1
  (6R)-5,10-methylene-5,6,7,8-tetrahydrofolate + glycine + H2O = (6S)-5,6,7,8-tetrahydrofolate + L-serine [RHEA:15481]
  Cofactors: pyridoxal 5'-phosphate
  Location: Cytoplasm
  Function: Catalyzes the reversible interconversion of serine and glycine with tetrahydrofolate (THF) serving as the one-carbon carrier. This reaction serves as the major source of one-carbon groups required for the biosynthesis of purines, thymidylate, methionine, and other important biomolecules. Also exhibits THF-independent aldolase activity toward beta-hydroxyamino acids, producing glycine and aldehydes, via a retro-aldol mechanism.
  Evidence for the pathway: by sequence model

Pathway: tetrahydrofolate interconversion (one-carbon metabolism) in Pediococcus pentosaceus (strain ATCC 25745 / CCUG 21536 / LMG 10740 / 183-1w).
